Reaction: (4R)-limonene (MNXM1372147) + H(+) (MNXM1) + O2 (MNXM735438) + NADPH (MNXM738702) = NADP(+) (MNXM5) + (4R)-limonene 1,2-epoxide (MNXM726913) + H2O (WATER)
Mass and charge balanced.
Compounds:
- (4R)-limonene (MNXM1372147; chebi:15382), C10H16, charge 0, SMILES C=C(C)[C@H]1CC=C(C)CC1
- H(+) (MNXM1; mnx:PROTON), H, charge 1, SMILES [H+]
- O2 (MNXM735438; chebi:15379), O2, charge 0, SMILES O=O
- NADPH (MNXM738702; chebi:57783), C21H26N7O17P3, charge -4, SMILES NC(=O)C1=CN([C@@H]2O[C@H](COP(=O)([O-])OP(=O)([O-])OC[C@H]3O[C@@H](N4C=NC5=C4N=CN=C5N)[C@H](OP(=O)([O-])[O-])[C@@H]3O)[C@@H](O)[C@H]2O)C=CC1
- NADP(+) (MNXM5; chebi:58349), C21H25N7O17P3, charge -3, SMILES NC(=O)C1=CC=C[N+]([C@@H]2O[C@H](COP(=O)([O-])OP(=O)([O-])OC[C@H]3O[C@@H](N4C=NC5=C4N=CN=C5N)[C@H](OP(=O)([O-])[O-])[C@@H]3O)[C@@H](O)[C@H]2O)=C1
- (4R)-limonene 1,2-epoxide (MNXM726913; chebi:35672), C10H16O, charge 0, SMILES C=C(C)[C@@H]1CCC2(C)OC2C1
- H2O (WATER; mnx:WATER), H2O, charge 0, SMILES [H]O[H]

The same reaction in each source database:
- KEGG: (R)-Limonene + NADPH + Oxygen + H+ <=> Limonene-1,2-epoxide + NADP+ + H2O
- ModelSEED: NADPH + O2 + H+ + (+)-Limonene = H2O + NADP + Limonene oxide

Names: limonene,NADPH:oxygen oxidoreductase; R09393; limonene 1,2-monooxygenase
EC numbers: 1.14.13.107 (limonene 1,2-monooxygenase)
Source identifiers: KEGG R09393, ModelSEED rxn16230
MetaNetX MNXR150529
